A human disease entry

Genes:
  PCCA (propionyl-CoA carboxylase subunit alpha)
  PCCB (propionyl-CoA carboxylase subunit beta)

Pathways:
  Valine, leucine and isoleucine degradation (hsa00280)

Networks:
  Valine, leucine and isoleucine degradation (nt06024)

The disease described above: Propionic acidemia
KEGG disease H00175
Category: Inherited metabolic disorder

Propionic acidaemia is caused by a deficiency of propionyl-CoA carboxylase which accumulates toxic compounds affecting brain metabolism.

Parent group:
  Secondary hyperammonemia

Classification:
  Human diseases in ICD-11 classification > 05 Endocrine, nutritional or metabolic diseases > Metabolic disorders > Inborn errors of metabolism > 5C50  Inborn errors of amino acid or other organic acid metabolism
  Pathway-based classification of diseases > Amino acid metabolism > nt06024  Valine, leucine and isoleucine degradation

Cross-references:
  ICD-11: 5C50.E0
  MeSH: D056693
  OMIM: 606054

References:
  Wikoff WR et al. Metabolomics identifies perturbations in human disorders of propionate metabolism. Clin Chem 53:2169-76 (2007) doi:10.1373/clinchem.2007.089011
  Deodato F et al. Methylmalonic and propionic aciduria. Am J Med Genet C Semin Med Genet 142C:104-12 (2006) doi:10.1002/ajmg.c.30090
  Ogier de Baulny H and Saudubray JM. Branched-chain organic acidurias. Semin Neonatol 7:65-74 (2002) doi:10.1053/siny.2001.0087
